MNXR200367: reaction in the MetaNetX namespace

Reaction: L-seryl-5'-AMP (MNXM726941) + a tRNAser (MNXM91028) = AMP (MNXM728294) + an L-seryl-[tRNAser] (MNXM89803)
Not balanced or not checked.
Compounds:
- L-seryl-5'-AMP (MNXM726941; chebi:61231), C13H18N6O9P, charge -1, SMILES NC1=NC=NC2=C1N=CN2[C@@H]1O[C@H](COP(=O)([O-])OC(=O)[C@@H](N)CO)[C@@H](O)[C@H]1O
- a tRNAser (MNXM91028; metacycM:SER-tRNAs), C28H34N11O21P3*, charge -3, SMILES [*]OP(=O)([O-])OC[C@H]1O[C@@H](N2C=CC(N)=NC2=O)[C@H](O)[C@@H]1OP(=O)([O-])OC[C@H]1O[C@@H](N2C=CC(N)=NC2=O)[C@H](O)[C@@H]1OP(=O)([O-])OC[C@H]1O[C@@H](N2C=NC3=C(N)N=CN=C32)[C@H](O)[C@@H]1O
- AMP (MNXM728294; chebi:456215), C10H12N5O7P, charge -2, SMILES NC1=NC=NC2=C1N=CN2[C@@H]1O[C@H](COP(=O)([O-])[O-])[C@@H](O)[C@H]1O
- an L-seryl-[tRNAser] (MNXM89803; metacycM:Charged-SER-tRNAs), C31H40N12O23P3*, charge -2, SMILES [*]OP(=O)([O-])OC[C@H]1O[C@@H](N2C=CC(N)=NC2=O)[C@H](O)[C@@H]1OP(=O)([O-])OC[C@H]1O[C@@H](N2C=CC(N)=NC2=O)[C@H](O)[C@@H]1OP(=O)([O-])OC[C@H]1O[C@@H](N2C=NC3=C(N)N=CN=C32)[C@H](OC(=O)[C@@H]([NH3+])CO)[C@@H]1O

The same reaction in each source database:
- MetaCyc RXN-23896: (L-seryl)adenylate + a tRNAser => an L-seryl-[tRNAser] + AMP + H+
